Iminodiacetate
KEGG compound C19911

Properties
Formula: C4H7NO4
Exact mass: 133.0375
Mol weight: 133.1027

Reactions
Nitrilotriacetic acid + Reduced FMN + Oxygen <=> Iminodiacetate + Glyoxylate + FMN + H2O (R09798, EC 1.14.14.10)

Cross-references
PubChem: 135626377
PDB-CCD: SQ6[PDBj]
